Olfr1414 (MGI:MGI:3031248)
GO-CAM causal activity model. Organism: Mus musculus.

Annotated activities:
- Or6b3 acts causally upstream of or within sensory perception of smell [sequence alignment: PMID 14611657]
- Or6b3 acts causally upstream of or within G protein-coupled receptor signaling pathway [sequence alignment: PMID 14611657]
- Or6b3 has olfactory receptor activity [sequence alignment: PMID 14611657]
Other statements:
- Or6b3 (located in membrane) [sequence alignment: PMID 14611657]